Data on one enzyme class from the literature (BRENDA) (part 4 of 12)
Reaction and mechanism in Homo sapiens: NADPH + oxidized hemoprotein = NADP+ + reduced hemoprotein + H+ (catalytic cycle and the rate-limiting step, which is at or after the introduction of the second electron from the reductase to the heme iron) [Iyanagi 2012]
Natural substrates and products in Homo sapiens: 2 ferricytochrome P450 + NADPH -> 2 ferrocytochrome P450 + NADP+ + H+ [Gutierrez 2003a, Pandey 2010, Farooq 2010, Feidt 2009, Flueck 2009]; 2 ferricytochrome P450 + NADPH -> 2 ferrocytochrome P450 + NADP+ + H+ (involved in drug metabolism) [Munro 2003, Gutierrez 2003b, Faist 2002]; 2 ferricytochrome P450 + NADPH -> 2 ferrocytochrome P450 + NADP+ + H+ (involved in drug metabolism, reduced cytochrome P450 is essential for drug metabolism) [Yamazaki 2004]; P450 Red does not contribute to the activation of RH1 (i.e. 2,5-diaziridinyl-3-(hydroxymethyl)-6-methyl-1,4-benzoquinone) in cells with normal P450 Red activity and plays only a minor role in activating this agent in cells with high levels of this enzyme [Begleiter 2007]; the bioreductive agent RH1 can be reduced by the enzyme. RH1 produces DNA strand breaks and crosslinks in isolated DNA after reduction by P450 Red. P450 Red does not play a significant role in activating RH1 in cells with normal P450 Red activity [Begleiter 2007]; 2,5-diaziridinyl-3-(hydroxymethyl)-6-methyl-1,4-benzoquinone + NADPH -> NADP+ + ? (i.e. RH1, the enzyme reduces the antitumor drug RH1 to a semiquinone free radical. Following this reduction RH1 undergoes redox cycling under oxic conditions to produce potentially damaging hydroxyl radicals) [Hasinoff 2006]; CYPOR is involved in reduction of the prodrug PR-104A [Guise 2007]; additional information; comment, then products: functional assays studying the effects of specific POR mutations on steroidogenesis shows that several POR variants impair CYP17A1, CYP21A2 and CYP19A1 activities to different degrees (not stated) [Flueck 2008]; P450R function is essential for cytochrome P450 activity. The enzyme provides the electrons used in P450-mediated reactions using NADPH as a cofactor. P450R-transfected MDA 231 breast cells display increased sensitivity to mitomycin C and 5-fluorouracil as compared to their empty-vector transfected counterparts. NADPH levels are decreased in P450R-overexpressing cells [Martinez 2008]; the enzyme donates electrons derived from NADPH to a variety of acceptor proteins, including squalene monooxygenase, 7-dehydro-cholesterol reductase, heme oxygenase, cytochrome b5 , and many microsomal cytochromes P450 [Feidt 2009]; additional information; comment, then products: binding of cytochrome P450 2B4 to cytochrome b5 and cytochrome P450 reductase, binding site on cytochrome P450 2B4 for its redox partners, complex formation modelling, overview (not stated) [Im 2011]
Substrates and products in Homo sapiens: 2 ferricytochrome c + NADPH -> 2 ferrocytochrome c + NADP+ + H+ [Lee 1995, Pritchard 1998, Gutierrez 2003a, Gutierrez 2003b, Yamazaki 2004, Liu 2006, Flück 2007, Huang 2008, Feidt 2009, Ellis 2009, Gray 2010]; coexpressed with CYP3A4 in insect cell lines, testosterone 6-beta-hydroxylase activity [Lee 1995]; coexpressed with two differently modified CYP2D6 cDNAs in Escherichia coli, functional recombinant monooxygenase, bufuralol and metoprolol metabolism [Pritchard 1998]; 2 ferricytochrome c + NADH -> 2 ferrocytochrome c + NAD+ + H+ (3-fold lower activity than with NADPH) [Gutierrez 2003a]; ferricytochrome c + dithionite -> ferrocytochrome c + ? [Gutierrez 2003a]; 2 ferricytochrome c + NADH -> 2 ferrocytochrome c + NAD+ + H+ (low rate of internal electron transfer) [Gutierrez 2003b]; ferricytochrome c + dithionite -> ferrocytochrome c + ? (very low rate of internal electron transfer) [Gutierrez 2003b]; NADPH + mitoxanthrone -> NADP+ + ? [Kostrzewa-Nowak 2007]; functional assays studying the effects of specific POR mutations on steroidogenesis shows that several POR variants impair CYP17A1, CYP21A2 and CYP19A1 activities to different degrees; products: (not stated) [Flueck 2008]; 2 ferricytochrome P450 + NADPH -> 2 ferrocytochrome P450 + NADP+ + H+ [Yao 2008, Ellis 2009, Bumpus 2010, Flueck 2009]; 2 oxidized cytochrome c + NADPH + H+ -> 2 reduced cytochrome c + NADP+ [Aigrain 2009b]; NADPH + H+ + oxidized 2,6-dichlorophenolindophenol -> NADP+ + reduced 2,6-dichlorophenolindophenol [Gray 2010]; NADPH + H+ + oxidized menadione -> NADP+ + reduced menadione [Gray 2010]; binding of cytochrome P450 2B4 to cytochrome b5 and cytochrome P450 reductase, binding site on cytochrome P450 2B4 for its redox partners, complex formation modelling, overview; products: (not stated) [Im 2011]; NADPH + H+ + ferricyanide -> NADP+ + ferrocyanide [Meints 2014, Whitelaw 2015]; NADPH + H+ + ferricytochrome c -> NADP+ + ferrocytochrome c [Meints 2014, Whitelaw 2015, Gocek 2014]; NADPH + H+ + oxidized cytochrome c -> NADP+ + reduced cytochrome c [Mothersole 2016, Spencer 2014]; NADPH + H+ + 1-[3-(4-phenoxyphenoxy)-2-oxopropyl]indole-5-carboxylic acid -> NADP+ + 1-[2-hydroxy-3-(4-phenoxyphenoxy)propyl]indole-5-carboxylic acid [Lehr 2015]; NADPH + H+ + daunorubicin -> NADP+ + ? [Lehr 2015]; NADPH + H+ + haloperidol -> NADP+ + ? [Lehr 2015]; 2 ferricyanide + NADPH + H+ -> 2 ferrocyanide + NADP+ [Campelo 2017]; 2 ferricytochrome c + NADPH + H+ -> 2 ferrocytochrome c + NADP+ [Campelo 2017]
Substrates and products in Homo sapiens: oxidized 2,6-dichlorophenolindophenol + NADPH + H+ -> reduced 2,6-dichlorophenolindophenol + NADP+ [Campelo 2017]
Cofactors in Homo sapiens: NADPH [Venkateswarlu 1998, Gutierrez 2003a, Munro 2003, Gutierrez 2003b, Faist 2002, Yamazaki 2004, Kostrzewa-Nowak 2007, Yao 2008, Flück 2007, Huang 2008, Pandey 2010, Farooq 2010, Feidt 2009, Ellis 2009, Bumpus 2010, Flueck 2009, Gray 2010, Christensen 2011, Im 2011, Iyanagi 2012, Hu 2016]; FAD (together with FMN, two binding sites) [Gutierrez 2003a]; FMN (together with FAD) [Gutierrez 2003a, Munro 2003, Gutierrez 2003b, Faist 2002, Yamazaki 2004]; FAD (together with FMN) [Munro 2003, Gutierrez 2003b, Faist 2002, Yamazaki 2004]; FAD [Grunau 2007, Flück 2007, Aigrain 2009b, Inaoka 2008, Pandey 2010, Farooq 2010, Feidt 2009, Ellis 2009, Bumpus 2010, Flueck 2009, Gray 2010, Im 2011, Iyanagi 2012, Meints 2014, Whitelaw 2015, Mothersole 2016, Lehr 2015, Spencer 2014, Gocek 2014]; FMN [Grunau 2007, Flück 2007, Aigrain 2009b, Inaoka 2008, Pandey 2010, Farooq 2010, Feidt 2009, Ellis 2009, Bumpus 2010, Flueck 2009, Gray 2010, Im 2011, Iyanagi 2012, Meints 2014, Whitelaw 2015, Mothersole 2016, Lehr 2015, Spencer 2014, Gocek 2014]; cytochrome P450 reductase is a membrane-bound diflavin protein, which transfers two electrons sequentially from NADPH through FAD to the FMN cofactor, which is the ultimate donor of electrons to cytochrome P450 and other acceptor proteins [Im 2011]; FAD accepts a hydride ion from NADPH, and reduced FAD donates electrons to FMN, which in turn transfers electrons to the heme center of cytochrome P450 oxygenase domain, electron transfer mechanism, structure, and redox potentials of the individual redox couples of FAD and FMN of CYPOR, overview. The FAD and FMN domains are connected by a flexible hinge region. The amino acids of the connecting domain are interspersed with the FNR-like domain. The connecting domain, composed mainly of alpha-helices, is tightly bound to the FNR-like domain, and together they form the FAD domain [Iyanagi 2012]; FAD (a diflavoenzyme) [Manoj 2010]; FMN (a diflavoenzyme) [Manoj 2010]; NADPH (preferred over NADH) [Manoj 2010]; FAD (after replacement of all seven cysteine residues, no gross effect is observed on FMN and FAD binding and electron transfer from NADPH) [Xia 2019]; FMN (after replacement of all seven cysteine residues, no gross effect is observed on FMN and FAD binding and electron transfer from NADPH) [Xia 2019]; NADPH (NADPH mediates the interaction of CPR with a bilayer that mimics the endoplasmic reticulum. Without NADPH, CPR behaves as a peripheral protein. The introduction of NADPH transforms CPR to an integral membrane protein) [Barnaba 2017]
Metals and ions in Homo sapiens: NaCl (optimum concentration 0.4-0.6 M, about 4fold activation for substrate ferricytochrome c) [Campelo 2017]
Activators (+) in Homo sapiens: 2',5'-ADP (increases internal electron transfer in dithionite reduced enzyme) [Gutierrez 2003a, Gutierrez 2003b]; 2'-AMP (increases internal electron transfer in dithionite reduced enzyme) [Gutierrez 2003b]; activity is upregulated upon exposure of the cells to melanoides from roasted malt [Faist 2002]; in contrast to the inhibitory effects of 2-chloroethyl ethyl sulfide on redox cycling b cytochrome P450 reductase, spontaneous hydrogen peroxide production by the enzyme is stimulated by 2-chloroethyl ethyl sulfide. This response is concentration-dependent in the range of 0.1-10 mM, reaching a maximum at 0.3 mM [Gray 2010]; at low molar ratios of cytochrome b5 to cytochrome P450 reductase, the more rapid catalysis results in enhanced substrate metabolism. In contrast, at high molar ratios of cytochome b5 to cytochrome P450 reductase, cytochrome b5 inhibits activity by binding to the proximal surface of cytochrome P450 and preventing the reductase from reducing ferric cytochrome P450 to the ferrous protein, thereby aborting the catalytic reaction cycle. Cytochrome b5 stimulates catalysis by causing a conformational change in the active site, which allows the active oxidizing oxyferryl species of cytochrome P450 to be formed more rapidly than in the presence of reductase [Im 2011]
Inhibitors (-) in Homo sapiens: 2',5'-ADP (competitive with NADPH) [Gutierrez 2003b]; 2'-AMP [Gutierrez 2003b]; the herbal medicines Epimedii herba, Glycyrrhizae radix and Leonuri herba inhibit one or more NADPH-CYP reductase. Epimedii herba extract is the most potent inhibitor, IC50: 0.1859 mg/ml [Liu 2006]; quercetin (IC50: 0.00088 mg/ml) [Liu 2006]; Tannic acid [Yao 2008]; 6-Propyl-2-thiouracil [Gan 2009]; alpha-lipoic acid [Gan 2009]; 2-chloroethyl ethyl sulfide (potent inhibitor) [Gray 2010]; at low molar ratios of cytochrome b5 to cytochrome P450 reductase, the more rapid catalysis results in enhanced substrate metabolism. In contrast, at high molar ratios of cytochome b5 to cytochrome P450 reductase, cytochrome b5 inhibits activity by binding to the proximal surface of cytochrome P450 and preventing the reductase from reducing ferric cytochrome P450 to the ferrous protein, thereby aborting the catalytic reaction cycle [Im 2011]; NADP+ [Meints 2014, Whitelaw 2015, Mothersole 2016]; 2',5'-ADP [Whitelaw 2015, Mothersole 2016]; alpha-lipoic acid (17% inhibition at 5.0 mM) [Lehr 2015]; Ethacrynic acid (64% inhibition at 1.0 mM) [Lehr 2015]; menadione (85% inhibition at 0.2 mM) [Lehr 2015]; no significant inhibition by diphenyleneiodonium chloride, flufenamic acid, and 18beta-glycyrrhetinic acid [Lehr 2015]; phenolphthaleine (13% inhibition at 0.02 mM) [Lehr 2015]; quercetin (48% inhibition at 0.2 mM) [Lehr 2015]; 2'-AMP competitive [Hubbard 2021]; 5'-ADP competitive [Hubbard 2021]; NAD+ competitive [Hubbard 2021]; NADP+ competitive [Hubbard 2021]
Ki in Homo sapiens: 0.0054 mM for 2',5'-ADP (pH 7.0, 25°C) [Gutierrez 2003b]; 0.18 mM for 2'-AMP (pH 7.0, 25°C) [Gutierrez 2003b]; 0.0003 mM for NADP+ (mutant enzyme H322A, at pH 7.5 and 25°C) [Meints 2014]; 0.00065 mM for NADP+ (mutant enzyme H322Q, at pH 7.5 and 25°C) [Meints 2014]; 0.00095 mM for NADP+ (wild type enzyme, at pH 7.5 and 25°C) [Meints 2014]; 0.00056 mM for 2',5'-ADP (at pH 7.5 and 25°C) [Whitelaw 2015]; 0.00071 mM for NADP+ (at pH 7.5 and 25°C) [Whitelaw 2015]; 0.00037 mM for 2',5'-ADP (mutant enzyme D634N, at pH 7.5 and 25°C) [Mothersole 2016]; 0.00041 mM for 2',5'-ADP (mutant enzyme D634A, at pH 7.5 and 25°C) [Mothersole 2016]; 0.00043 mM for 2',5'-ADP (mutant enzyme A635G, at pH 7.5 and 25°C) [Mothersole 2016]; 0.00043 mM for 2',5'-ADP (mutant enzyme R636S, at pH 7.5 and 25°C) [Mothersole 2016]; 0.0006 mM for 2',5'-ADP (wild type enzyme, at pH 7.5 and 25°C) [Mothersole 2016]; 0.00066 mM for NADP+ (mutant enzyme D634N, at pH 7.5 and 25°C) [Mothersole 2016]; 0.00072 mM for NADP+ (mutant enzyme R636S, at pH 7.5 and 25°C) [Mothersole 2016]; 0.00074 mM for NADP+ (mutant enzyme D634A, at pH 7.5 and 25°C) [Mothersole 2016]; 0.001 mM for NADP+ (wild type enzyme, at pH 7.5 and 25°C) [Mothersole 2016]; 0.001 mM for NADP+ (mutant enzyme A635G, at pH 7.5 and 25°C) [Mothersole 2016]; 0.00131 mM for 2',5'-ADP (mutant enzyme R636A, at pH 7.5 and 25°C) [Mothersole 2016]; 0.00174 mM for NADP+ (mutant enzyme R636A, at pH 7.5 and 25°C) [Mothersole 2016]; 0.0027 mM for NADP+ (mutant enzyme A635G/R636S, at pH 7.5 and 25°C) [Mothersole 2016]; 0.0045 mM for 2',5'-ADP (mutant enzyme A635G/R636S, at pH 7.5 and 25°C) [Mothersole 2016]
IC50 in Homo sapiens: 0.0174 mM for Tannic acid [Yao 2008]; 0.14 mM for alpha-lipoic acid [Gan 2009]; 0.38 mM for 2-chloroethyl ethyl sulfide (using ferricytochrome c as cosubstrate, in 10 mM phosphate buffer (pH 7.4), at 37°C) [Gray 2010]; 8.6 mM for 2-chloroethyl ethyl sulfide (using oxidized 2,6-dichlorophenolindophenol as cosubstrate, in 10 mM phosphate buffer (pH 7.4), at 37°C) [Gray 2010]
KM in Homo sapiens: 0.025 mM for NADPH (mutant enzyme Y607C) [Huang 2008]; 0.066 mM for NADPH (mutant enzyme P284T) [Huang 2008]; 0.084 mM for NADPH (mutant enzyme R600W) [Huang 2008]; 0.125 mM for NADPH (mutant enzyme P452L) [Huang 2008]; 0.144 mM for NADPH (wild-type enzyme) [Huang 2008]; 0.144 mM for NADPH (mutant enzyme A485T) [Huang 2008]; 0.146 mM for NADPH (mutant enzyme P55L) [Huang 2008]; 0.151 mM for NADPH (mutant enzyme delE53) [Huang 2008]; 0.153 mM for NADPH (mutant enzyme D211L) [Huang 2008]; 0.155 mM for NADPH (mutant enzyme A503V) [Huang 2008]; 0.157 mM for NADPH (mutant enzyme P284L) [Huang 2008]; 0.169 mM for NADPH (mutant enzyme V472M) [Huang 2008]; 0.177 mM for NADPH (mutant enzyme R406H) [Huang 2008]; 0.196 mM for NADPH (mutant enzyme G213E) [Huang 2008]; 0.222 mM for NADPH (mutant enzyme E300K) [Huang 2008]; 0.276 mM for NADPH (mutant enzyme A462T) [Huang 2008]; 0.39 mM for ferricytochrome c (mutant enzyme R600W) [Huang 2008]; 0.92 mM for ferricytochrome c (mutant enzyme P452L) [Huang 2008]; 0.99 mM for ferricytochrome c (mutant enzyme A503V) [Huang 2008]; 1.15 mM for ferricytochrome c (mutant enzyme P284T) [Huang 2008]; 1.19 mM for ferricytochrome c (wild-type enzyme) [Huang 2008]; 1.37 mM for ferricytochrome c (mutant enzyme V472M) [Huang 2008]; 1.61 mM for ferricytochrome c (mutant enzyme G213E) [Huang 2008]; 1.84 mM for ferricytochrome c (mutant enzyme A485T) [Huang 2008]; 1.86 mM for ferricytochrome c (mutant enzyme E300K) [Huang 2008]; 2.07 mM for ferricytochrome c (mutant enzyme R406H) [Huang 2008]; 2.09 mM for ferricytochrome c (mutant enzyme A462T) [Huang 2008]; 2.16 mM for ferricytochrome c (mutant enzyme delE53) [Huang 2008]; 2.25 mM for ferricytochrome c (mutant enzyme P284L) [Huang 2008]; 2.31 mM for ferricytochrome c (mutant enzyme P55L) [Huang 2008]; 2.5-5 mM for ferricytochrome c (mutant enzyme D211L) [Huang 2008]; 0.00031 mM for NADPH (mutant enzyme H322A, at pH 7.5 and 25°C) [Meints 2014]; 0.00058 mM for NADPH (mutant enzyme H322Q, at pH 7.5 and 25°C) [Meints 2014]; 0.00071 mM for NADPH (wild type enzyme, at pH 7.5 and 25°C) [Meints 2014]; 0.00071 mM for NADPH (at pH 7.5 and 25°C) [Whitelaw 2015]; 0.00014 mM for NADPH (mutant enzyme D634N, at pH 7.5 and 25°C) [Mothersole 2016]; 0.00019 mM for NADPH (mutant enzyme D634A, at pH 7.5 and 25°C) [Mothersole 2016]; 0.0007 mM for NADPH (wild type enzyme, at pH 7.5 and 25°C) [Mothersole 2016]; 0.00106 mM for NADPH (mutant enzyme A635G, at pH 7.5 and 25°C) [Mothersole 2016]; 0.00106 mM for NADPH (mutant enzyme R636S, at pH 7.5 and 25°C) [Mothersole 2016]
KM in Homo sapiens: 0.0016 mM for NADPH (mutant enzyme R636A, at pH 7.5 and 25°C) [Mothersole 2016]; 0.0018 mM for NADPH (mutant enzyme A635G/R636S, at pH 7.5 and 25°C) [Mothersole 2016]
kcat in Homo sapiens: 0.43 s-1 for ferricytochrome c (mutant enzyme Y459H) [Flück 2007]; 0.47 s-1 for ferricytochrome c (mutant enzyme V492E) [Flück 2007]; 0.5 s-1 for ferricytochrome c (mutant enzyme R457H) [Flück 2007]; 0.67 s-1 for NADPH (mutant enzyme G539R) [Flück 2007]; 0.87 s-1 for NADPH (mutant enzyme C569Y) [Flück 2007]; 1.5 s-1 for ferricytochrome c (mutant enzyme Q153R) [Flück 2007]; 1.7 s-1 for NADPH (mutant enzyme L565P) [Flück 2007]; 1.73 s-1 for ferricytochrome c (mutant enzyme C569Y) [Flück 2007]; 1.87 s-1 for ferricytochrome c (mutant enzyme L565P) [Flück 2007]; 1.87 s-1 for ferricytochrome c (mutant enzyme V608F) [Flück 2007]; 2.3 s-1 for NADPH (mutant enzyme V608F) [Flück 2007]; 2.3 s-1 for NADPH (mutant enzyme V631I) [Flück 2007]; 2.5 s-1 for NADPH (mutant enzyme A287P) [Flück 2007]; 2.6 s-1 for NADPH (mutant enzyme A115V) [Flück 2007]; 2.6 s-1 for ferricytochrome c (mutant enzyme A287P) [Flück 2007]; 2.7 s-1 for ferricytochrome c (mutant enzyme G539R) [Flück 2007]; 2.97 s-1 for NADPH (mutant enzyme T142A) [Flück 2007]; 3.1 s-1 for NADPH (mutant enzyme Q153R) [Flück 2007]; 3.6 s-1 for ferricytochrome c (mutant enzyme T142A) [Flück 2007]; 3.63 s-1 for NADPH (mutant enzyme G504R) [Flück 2007]; 3.8 s-1 for NADPH (mutant enzyme P228L) [Flück 2007]; 3.97 s-1 for NADPH (mutant enzyme A503V) [Flück 2007]; 4.3 s-1 for NADPH (mutant enzyme F646del) [Flück 2007]; 4.4 s-1 for NADPH (mutant enzyme G413S) [Flück 2007]; 4.6 s-1 for ferricytochrome c (mutant enzyme G413S) [Flück 2007]; 4.87 s-1 for NADPH (wild-type enzyme) [Flück 2007]; 4.9 s-1 for NADPH (mutant enzyme M263V) [Flück 2007]; 4.9 s-1 for ferricytochrome c (mutant enzyme P228L) [Flück 2007]; 4.9 s-1 for NADPH (mutant enzyme R316W) [Flück 2007]; 5.2 s-1 for ferricytochrome c (mutant enzyme G504R) [Flück 2007]; 5.4 s-1 for ferricytochrome c (mutant enzyme R316W) [Flück 2007]; 5.47 s-1 for ferricytochrome c (mutant enzyme V631I) [Flück 2007]; 5.73 s-1 for ferricytochrome c (mutant enzyme A503V) [Flück 2007]; 5.8 s-1 for ferricytochrome c (mutant enzyme A115V) [Flück 2007]; 6.4 s-1 for ferricytochrome c (mutant enzyme F646del) [Flück 2007]; 6.47 s-1 for ferricytochrome c (wild-type enzyme) [Flück 2007]; 6.7 s-1 for ferricytochrome c (mutant enzyme M263V) [Flück 2007]; 5.4 s-1 for NADPH (mutant enzyme H322A, at pH 7.5 and 25°C) [Meints 2014]; 11.3 s-1 for NADPH (mutant enzyme H322Q, at pH 7.5 and 25°C) [Meints 2014]; 18.1 s-1 for ferricyanide (mutant enzyme H322A, at pH 7.5 and 25°C) [Meints 2014]
kcat in Homo sapiens: 20 s-1 for NADPH (wild type enzyme, at pH 7.5 and 25°C) [Meints 2014, Mothersole 2016]; 26.1 s-1 for ferricyanide (mutant enzyme H322Q, at pH 7.5 and 25°C) [Meints 2014]; 43.5 s-1 for ferricyanide (wild type enzyme, at pH 7.5 and 25°C) [Meints 2014]; 20 s-1 for ferricytochrome c (at pH 7.5 and 25°C) [Whitelaw 2015]; 26.4 s-1 for ferricyanide (at pH 7.5 and 25°C) [Whitelaw 2015]; 0.56 s-1 for NADPH (mutant enzyme D634A, at pH 7.5 and 25°C) [Mothersole 2016]; 2-8 s-1 for NADPH (mutant enzyme R636A, at pH 7.5 and 25°C) [Mothersole 2016]; 2.21 s-1 for NADPH (mutant enzyme D634N, at pH 7.5 and 25°C) [Mothersole 2016]; 23.4 s-1 for NADPH (mutant enzyme A635G, at pH 7.5 and 25°C) [Mothersole 2016]; 30.5 s-1 for NADPH (mutant enzyme R636S, at pH 7.5 and 25°C) [Mothersole 2016]; 38.6 s-1 for NADPH (mutant enzyme A635G/R636S, at pH 7.5 and 25°C) [Mothersole 2016]
kcat/KM in Homo sapiens: 17400 mM-1 s-1 for NADPH (mutant enzyme H322A, at pH 7.5 and 25°C) [Meints 2014]; 19400 mM-1 s-1 for NADPH (mutant enzyme H322Q, at pH 7.5 and 25°C) [Meints 2014]; 28200 mM-1 s-1 for NADPH (wild type enzyme, at pH 7.5 and 25°C) [Meints 2014, Mothersole 2016]; 2900 mM-1 s-1 for NADPH (mutant enzyme D634A, at pH 7.5 and 25°C) [Mothersole 2016]; 15800 mM-1 s-1 for NADPH (mutant enzyme D634N, at pH 7.5 and 25°C) [Mothersole 2016]; 17500 mM-1 s-1 for NADPH (mutant enzyme R636A, at pH 7.5 and 25°C) [Mothersole 2016]; 22100 mM-1 s-1 for NADPH (mutant enzyme A635G, at pH 7.5 and 25°C) [Mothersole 2016]; 22100 mM-1 s-1 for NADPH (mutant enzyme A635G/R636S, at pH 7.5 and 25°C) [Mothersole 2016]; 22100 mM-1 s-1 for NADPH (mutant enzyme R636S, at pH 7.5 and 25°C) [Mothersole 2016]
Specific activity in Homo sapiens: 0.225-0.38 µmol/min/mg (endogenous enzyme) [Lee 1995]; 1.696 µmol/min/mg (recombinant enzyme coexpressed with CYP3A4 in Spodoptera frugiperda cell lines) [Lee 1995]; 3.904 µmol/min/mg (recombinant enzyme coexpressed with CYP3A4 in Trichoplusia ni cell lines) [Lee 1995]; 0.3-0.7 µmol/min/mg [Pritchard 1998]; 0.361 µmol/min/mg (coexpression of 17alpha-2D6 + pJR7, supplementation of cultures with delta-aminolevulinic acid) [Pritchard 1998]; 0.414 µmol/min/mg (coexpression of 17alpha-2D6 + pJR7, without supplementation of cultures with delta-aminolevulinic acid) [Pritchard 1998]; 0.517 µmol/min/mg (coexpression of ompA-2D6 + pJR7, supplementation of cultures with delta-aminolevulinic acid) [Pritchard 1998]; 0.601 µmol/min/mg (coexpression of ompA-2D6 + pJR7, without supplementation of cultures with delta-aminolevulinic acid) [Pritchard 1998]; 36 µmol/min/mg (purified truncated protein) [Venkateswarlu 1998]

Enzyme: EC 1.6.2.4: NADPH-hemoprotein reductase.
Protein in Homo sapiens: studied in [Osawa 1981, Lee 1995, Pritchard 1998, Venkateswarlu 1998, Gutierrez 2003a, Munro 2003, Gutierrez 2003b, Faist 2002, Yamazaki 2004, Dudka 2006, Dudka 2005, Begleiter 2007, Kostrzewa-Nowak 2007, Hasinoff 2006, Liu 2006, Cheng 2006, Kranendonk 2008, Guise 2007, Grunau 2007, Haiman 2007, Flueck 2008, Brenner 2008, Yao 2008, Flück 2007, Scott 2007]; studied in [Dhir 2007, Huang 2008, Martinez 2008, Gan 2009, Iijima 2009, Pandey 2010, Farooq 2010, Feidt 2009, Ellis 2009, Bumpus 2010, Gray 2010, Christensen 2011, Im 2011, Iyanagi 2012, Polusani 2011, Manoj 2010, Meints 2014, Whitelaw 2015, Lehr 2015, Spencer 2014, Hu 2016, Gocek 2014, Barnaba 2017]; Saccharomyces cerevisiae /Homo sapiens chimeric protein [Aigrain 2009b]; POR (P16435) [Gomes 2009, Inaoka 2008, Flueck 2009, Mothersole 2016, Hubbard 2021, Xia 2019, Campelo 2017]

References:
[Osawa 1981] Osawa, Y.; Higashiyama, T.; Nakamura, T. Species specificity of estrogen biosynthesis in pregnancy. Immunochemical difference of placental NADPH-cytochrome c (P-450) reductase in human, baboon and horse (1981), J. Steroid Biochem., 15, 449-452.
[Lee 1995] Lee, C.A.; Kadwell, S.H.; Kost, T.A.; Serabjit-Singh, C.J. CYP3A4 expressed by insect cells infected with a recombinant baculovirus containing both CYP3A4 and human NADPH-cytochrome P450 reductase is catalytically similar to human liver microsomal CYP3A4 (1995), Arch. Biochem. Biophys., 319, 157-167.
[Pritchard 1998] Pritchard, M.P.; Glancey, M.J.; Blake, J.A.R.; Gilham, D.E.; Burchell, B.; Wolf, C.R.; Friedberg, T. Functional co-expression of CYP2D6 and human NADPH-cytochrome P450 reductase in Escherichia coli (1998), Pharmacogenetics, 8, 33-42.
[Venkateswarlu 1998] Venkateswarlu, K.; Lamb, D.C.; Kelly, D.E.; Manning, N.J.; Kelly, S.L. The N-terminal membrane domain of yeast NADPH-cytochrome P450 (CYP) oxidoreductase is not required for catalytic activity in steril biosynthesis or in reconstitution of CYP activity (1998), J. Biol. Chem., 273, 4492-4496.
[Gutierrez 2003a] Gutierrez, A.; Grunau, A.; Paine, M.; Munro, A.W.; Wolf, C.R.; Roberts, G.C.; Scrutton, N.S. Electron transfer in human cytochrome P450 reductase (2003), Biochem. Soc. Trans., 31, 497-501.
[Munro 2003] Munro, A.W.; Noble, M.A.; Robledo, L.; Daff, S.N.; Chapman, S.K. Determination of the redox properties of human NADPH-cytochrome P450 reductase (2003), Biochemistry, 40, 1956-1963.
[Gutierrez 2003b] Gutierrez, A.; Munro, A.W.; Grunau, A.; Wolf, C.R.; Scrutton, N.S.; Roberts, G.C. Interflavin electron transfer in human cytochrome P450 reductase is enhanced by coenzyme binding. Relaxation kinetic studies with coenzyme analogues (2003), Eur. J. Biochem., 270, 2612-2621.
[Faist 2002] Faist, V.; Lindenmeier, M.; Geisler, C.; Erbersdobler, H.F.; Hofmann, T. Influence of molecular weight fractions isolated from roasted malt on the enzyme activities of NADPH-cytochrome c-reductase and glutathione-S-transferase in Caco-2 cells (2002), J. Agric. Food Chem., 50, 602-606.
[Yamazaki 2004] Yamazaki, Y.; Fujita, K.; Nakayama, K.; Suzuki, A.; Nakamura, K.; Yamazaki, H.; Kamataki, T. Establishment of ten strains of genetically engineered Salmonella typhimurium TA1538 each co-expressing a form of human cytochrome P450 with NADPH-cytochrome P450 reductase sensitive to various promutagens (2004), Mutat. Res., 562, 151-162.
[Dudka 2006] Dudka, J. Decrease in NADPH-cytochrome P450 reductase activity of the human heart, liver and lungs in the presence of alpha-lipoic acid (2006), Ann. Nutr. Metab., 50, 121-125.
[Dudka 2005] Dudka, J.; Jodynis-Liebert, J.; Korobowicz, E.; Burdan, F.; Korobowicz, A.; Szumilo, J.; Tokarska, E.; Klepacz, R.; Murias, M. Activity of NADPH-cytochrome P-450 reductase of the human heart, liver and lungs in the presence of (-)-epigallocatechin gallate, quercetin and resveratrol: an in vitro study (2005), Basic Clin. Pharmacol. Toxicol., 97, 74-79.
[Begleiter 2007] Begleiter, A.; Leith, M.K.; Patel, D.; Hasinoff, B.B. Role of NADPH cytochrome P450 reductase in activation of RH1 (2007), Cancer Chemother. Pharmacol., 60, 713-723.
[Kostrzewa-Nowak 2007] Kostrzewa-Nowak, D.; Paine, M.J.; Korytowska, A.; Serwatka, K.; Piotrowska, S.; Wolf, C.R.; Tarasiuk, J. Bioreductive activation of mitoxantrone by NADPH cytochrome P450 reductase. Implications for increasing its ability to inhibit the growth of sensitive and multidrug resistant leukaemia HL60 cells (2007), Cancer Lett., 245, 252-262.
[Hasinoff 2006] Hasinoff, B.B.; Begleiter, A. The reductive activation of the antitumor drug RH1 to its semiquinone free radical by NADPH cytochrome P450 reductase and by HCT116 human colon cancer cells (2006), Free Radic. Res., 40, 974-978.
[Liu 2006] Liu, K.H.; Kim, M.J.; Jeon, B.H.; Shon, J.H.; Cha, I.J.; Cho, K.H.; Lee, S.S.; Shin, J.G. Inhibition of human cytochrome P450 isoforms and NADPH-CYP reductase in vitro by 15 herbal medicines, including Epimedii herba (2006), J. Clin. Pharm. Ther., 31, 83-91.
[Cheng 2006] Cheng, J.; Wan, D.F.; Gu, J.R.; Gong, Y.; Yang, S.L.; Hao, D.C.; Yang, L. Establishment of a yeast system that stably expresses human cytochrome P450 reductase: application for the study of drug metabolism of cytochrome P450s in vitro (2006), Protein Expr. Purif., 47, 467-476.
[Kranendonk 2008] Kranendonk, M.; Marohnic, C.C.; Panda, S.P.; Duarte, M.P.; Oliveira, J.S.; Masters, B.S.; Rueff, J. Impairment of human CYP1A2-mediated xenobiotic metabolism by Antley-Bixler syndrome variants of cytochrome P450 oxidoreductase (2008), Arch. Biochem. Biophys., 475, 93-99.
[Guise 2007] Guise, C.P.; Wang, A.T.; Theil, A.; Bridewell, D.J.; Wilson, W.R.; Patterson, A.V. Identification of human reductases that activate the dinitrobenzamide mustard prodrug PR-104A: a role for NADPH:cytochrome P450 oxidoreductase under hypoxia (2007), Biochem. Pharmacol., 74, 810-820.
[Grunau 2007] Grunau, A.; Geraki, K.; Grossmann, J.G.; Gutierrez, A. Conformational dynamics and the energetics of protein-ligand interactions: role of interdomain loop in human cytochrome P450 reductase (2007), Biochemistry, 46, 8244-8255.
[Haiman 2007] Haiman, C.A.; Setiawan, V.W.; Xia, L.Y.; Le Marchand, L.; Ingles, S.A.; Ursin, G.; Press, M.F.; Bernstein, L.; John, E.M.; Henderson, B.E. A variant in the cytochrome p450 oxidoreductase gene is associated with breast cancer risk in African Americans (2007), Cancer Res., 67, 3565-3568.
[Flueck 2008] Flueck, C.E.; Pandey, A.V.; Huang, N.; Agrawal, V.; Miller, W.L. P450 oxidoreductase deficiency - a new form of congenital adrenal hyperplasia (2008), Endocr. Dev., 13, 67-81.
[Brenner 2008] Brenner, S.; Hay, S.; Munro, A.W.; Scrutton, N.S. Inter-flavin electron transfer in cytochrome P450 reductase - effects of solvent and pH identify hidden complexity in mechanism (2008), FEBS J., 275, 4540-4557.
[Yao 2008] Yao, H.T.; Chang, Y.W.; Lan, S.J.; Yeh, T.K. The inhibitory effect of tannic acid on cytochrome P450 enzymes and NADPH-CYP reductase in rat and human liver microsomes (2008), Food Chem. Toxicol., 46, 645-653.
[Flück 2007] Flück, C.E.; Nicolo, C.; Pandey, A.V. Clinical, structural and functional implications of mutations and polymorphisms in human NADPH P450 oxidoreductase (2007), Fundam. Clin. Pharmacol., 21, 399-410.
[Scott 2007] Scott, R.R.; Gomes, L.G.; Huang, N.; Van Vliet, G.; Miller, W.L. Apparent manifesting heterozygosity in P450 oxidoreductase deficiency and its effect on coexisting 21-hydroxylase deficiency (2007), J. Clin. Endocrinol. Metab., 92, 2318-2322.
[Dhir 2007] Dhir, V.; Ivison, H.E.; Krone, N.; Shackleton, C.H.; Doherty, A.J.; Stewart, P.M.; Arlt, W. Differential inhibition of CYP17A1 and CYP21A2 activities by the P450 oxidoreductase mutant A287P (2007), Mol. Endocrinol., 21, 1958-1968.
[Huang 2008] Huang, N.; Agrawal, V.; Giacomini, K.M.; Miller, W.L. Genetics of P450 oxidoreductase: sequence variation in 842 individuals of four ethnicities and activities of 15 missense mutations (2008), Proc. Natl. Acad. Sci. USA, 105, 1733-1738.
[Martinez 2008] Martinez, V.G.; Williams, K.J.; Stratford, I.J.; Clynes, M.; OConnor, R. Overexpression of cytochrome P450 NADPH reductase sensitises MDA 231 breast carcinoma cells to 5-fluorouracil: possible mechanisms involved (2008), Toxicol. In Vitro, 22, 582-588.
[Gan 2009] Gan, L.; von Moltke, L.L.; Trepanier, L.A.; Harmatz, J.S.; Greenblatt, D.J.; Court, M.H. Role of NADPH-cytochrome P450 reductase and cytochrome-b5/NADH-b5 reductase in variability of CYP3A activity in human liver microsomes (2009), Drug Metab. Dispos., 37, 90-96.
[Aigrain 2009b] Aigrain, L.; Pompon, D.; Morera, S.; Truan, G. Structure of the open conformation of a functional chimeric NADPH cytochrome P450 reductase (2009), EMBO Rep., 10, 742-747.
[Iijima 2009] Iijima, S.; Ohishi, A.; Ohzeki, T. Cytochrome P450 oxidoreductase deficiency with Antley-Bixler syndrome: steroidogenic capacities (2009), J. Pediatr. Endocrinol. Metab., 22, 469-475.
[Gomes 2009] Gomes, A.M.; Winter, S.; Klein, K.; Turpeinen, M.; Schaeffeler, E.; Schwab, M.; Zanger, U.M. Pharmacogenomics of human liver cytochrome P450 oxidoreductase: multifactorial analysis and impact on microsomal drug oxidation (2009), Pharmacogenomics, 10, 579-599.
[Inaoka 2008] Inaoka, Y.; Yazawa, T.; Mizutani, T.; Kokame, K.; Kangawa, K.; Uesaka, M.; Umezawa, A.; Miyamoto, K. Regulation of P450 oxidoreductase by gonadotropins in rat ovary and its effect on estrogen production (2008), Reprod. Biol. Endocrinol., 6, 62.
[Pandey 2010] Pandey, A.V.; Flueck, C.E.; Mullis, P.E. Altered heme catabolism by heme oxygenase-1 caused by mutations in human NADPH cytochrome P450 reductase (2010), Biochem. Biophys. Res. Commun., 400, 374-378.
[Farooq 2010] Farooq, Y.; Roberts, G.C. Kinetics of electron transfer between NADPH-cytochrome P450 reductase and cytochrome P450 3A4 (2010), Biochem. J., 432, 485-493.
[Feidt 2009] Feidt, D.M.; Klein, K.; Nuessler, A.; Zanger, U.M. RNA-interference approach to study functions of NADPH: cytochrome P450 oxidoreductase in human hepatocytes (2009), Chem. Biodivers., 6, 2084-2091.
[Ellis 2009] Ellis, J.; Gutierrez, A.; Barsukov, I.L.; Huang, W.C.; Grossmann, J.G.; Roberts, G.C. Domain motion in cytochrome P450 reductase: conformational equilibria revealed by NMR and small-angle X-ray scattering (2009), J. Biol. Chem., 284, 36628-36637.
[Bumpus 2010] Bumpus, N.N.; Hollenberg, P.F. Cross-linking of human cytochrome P450 2B6 to NADPH-cytochrome P450 reductase: Identification of a potential site of interaction (2010), J. Inorg. Biochem., 104, 485-488.
[Flueck 2009] Flueck, C.E.; Mullis, P.E.; Pandey, A.V. Modeling of human P450 oxidoreductase structure by in silico mutagenesis and MD simulation (2009), Mol. Cell. Endocrinol., 313, 17-22.
[Gray 2010] Gray, J.P.; Mishin, V.; Heck, D.E.; Laskin, D.L.; Laskin, J.D. Inhibition of NADPH cytochrome P450 reductase by the model sulfur mustard vesicant 2-chloroethyl ethyl sulfide is associated with increased production of reactive oxygen species (2010), Toxicol. Appl. Pharmacol., 247, 76-82.
[Christensen 2011] Christensen, H.; Hestad, A.L.; Molden, E.; Mathiesen, L. CYP3A5-mediated metabolism of midazolam in recombinant systems is highly sensitive to NADPH-cytochrome P450 reductase activity (2011), Xenobiotica, 41, 1-5.
[Im 2011] Im, S.C.; Waskell, L. The interaction of microsomal cytochrome P450 2B4 with its redox partners, cytochrome P450 reductase and cytochrome b5 (2011), Arch. Biochem. Biophys., 507, 144-153.
[Iyanagi 2012] Iyanagi, T.; Xia, C.; Kim, J.J. NADPH-cytochrome P450 oxidoreductase: prototypic member of the diflavin reductase family (2012), Arch. Biochem. Biophys., 528, 72-89.
[Polusani 2011] Polusani, S.R.; Kar, R.; Riquelme, M.A.; Masters, B.S.; Panda, S.P. Regulation of gap junction function and Connexin 43 expression by cytochrome P450 oxidoreductase (CYPOR) (2011), Biochem. Biophys. Res. Commun., 411, 490-495.
[Manoj 2010] Manoj, K.M.; Gade, S.K.; Mathew, L. Cytochrome P450 reductase: a harbinger of diffusible reduced oxygen species (2010), PLoS ONE, 5, e13272.
[Meints 2014] Meints, C.E.; Parke, S.M.; Wolthers, K.R. Proximal FAD histidine residue influences interflavin electron transfer in cytochrome P450 reductase and methionine synthase reductase (2014), Arch. Biochem. Biophys., 547, 18-26 .
[Whitelaw 2015] Whitelaw, D.A.; Tonkin, R.; Meints, C.E.; Wolthers, K.R. Kinetic analysis of electron flux in cytochrome P450 reductases reveals differences in rate-determining steps in plant and mammalian enzymes (2015), Arch. Biochem. Biophys., 584, 107-115 .
[Mothersole 2016] Mothersole, R.G.; Meints, C.E.; Louder, A.; Wolthers, K.R. Role of active site loop in coenzyme binding and flavin reduction in cytochrome P450 reductase (2016), Arch. Biochem. Biophys., 606, 111-119 .
[Lehr 2015] Lehr, M.; Fabian, J.; Hanekamp, W. Involvement of microsomal NADPH-cytochrome P450 reductase in metabolic reduction of drug ketones (2015), Biopharm. Drug Dispos., 36, 398-404 .
[Spencer 2014] Spencer, A.L.; Bagai, I.; Becker, D.F.; Zuiderweg, E.R.; Ragsdale, S.W. Protein/protein interactions in the mammalian heme degradation pathway heme oxygenase-2, cytochrome P450 reductase, and biliverdin reductase (2014), J. Biol. Chem., 289, 29836-29858 .
[Hu 2016] Hu, L.; Lv, J.F.; Zhuo, W.; Zhang, C.M.; Zhou, H.H.; Fan, L. Effect of NADPH-cytochrome P450 reductase on all-trans-retinoic acid efficacy and cytochrome P450 26A1 expression in human myeloid leukaemia HL-60 cells (2016), J. Pharm. Pharmacol., 68, 1193-1202 .
[Gocek 2014] Gocek, E.; Marchwicka, A.; Bujko, K.; Marcinkowska, E. NADPH-cytochrome P450 reductase is regulated by all-trans retinoic acid and by 1,25-dihydroxyvitamin D3 in human acute myeloid leukemia cells (2014), PLoS ONE, 9, e91752 .
[Hubbard 2021] Hubbard, P.A.; Xia, C.; Shen, A.L.; Kim, J.P. Structural and kinetic investigations of the carboxy terminus of NADPH-cytochrome P450 oxidoreductase (2021), Arch. Biochem. Biophys., 701, 108792 .
[Xia 2019] Xia, C.; Shen, A.L.; Duangkaew, P.; Kotewong, R.; Rongnoparut, P.; Feix, J.; Kim, J.P. Structural and functional studies of the membrane-binding domain of NADPH-cytochrome P450 oxidoreductase (2019), Biochemistry, 58, 2408-2418 .
[Campelo 2017] Campelo, D.; Lautier, T.; Urban, P.; Esteves, F.; Bozonnet, S.; Truan, G.; Kranendonk, M. The hinge segment of human NADPH-cytochrome P450 reductase in conformational switching The critical role of ionic strength (2017), Front. Pharmacol., 8, 755 .
[Barnaba 2017] Barnaba, C.; Martinez, M.J.; Taylor, E.; Barden, A.O.; Brozik, J.A. Single-protein tracking reveals that NADPH mediates the insertion of cytochrome P450 reductase into a biomimetic of the endoplasmic reticulum (2017), J. Am. Chem. Soc., 139, 5420-5430 .